MNXR162175: Phospholipase D (18:0/18:2(9Z,12Z)) (phosphatidylcholine)

Reaction: 1-octadecanoyl-2-9,12-octadecadienoyl-sn-glycerol-3-phosphate (MNXM1093547) + choline (MNXM90) = Phosphatidylcholine(18:0/18:2(9Z,12Z)) (MNXM1093752) + H2O (WATER)
Not balanced or not checked.

The same reaction in each source database:
- BiGG PLDPC_STC_LNA_c (Phospholipase D (18:0/18:2(9Z,12Z)) (phosphatidylcholine)): Choline C5H14NO + H+ + 1-octadecanoyl-2-9,12-octadecadienoyl-sn-glycerol-3-phosphate = H2O H2O + Phosphatidylcholine(18:0/18:2(9Z,12Z))
